Organism: Gallus gallus
Source: iPTMnet
Note: the organism is that of the substrates

Substrates (acetylation sites) (1):
- GATA1 (GATA binding protein 1 (globin transcription factor 1)): K151 (UniProt); K152 (UniProt); K158 (UniProt); K214 (UniProt); K218 (UniProt); K220 (UniProt); PMID 9859997

Enzyme: EP300
